Causal activity model. Organism: Danio rerio.

1. activity of dcst1 [mutant phenotype: PMID 35393517]
   is causally upstream of or within positive regulation of fertilization [mutant phenotype: PMID 35393517]
2. activity of dcst2 [mutant phenotype: PMID 35393517]
   is causally upstream of or within positive regulation of fertilization [mutant phenotype: PMID 35393517]
3. activity of dcst2 [mutant phenotype: PMID 35393517]
   is causally upstream of or within regulation of fusion of sperm to egg plasma membrane [mutant phenotype: PMID 35393517]
Other statements:
- dcst1
- dcst2
- molecular_function
- positive regulation of fertilization

Gene products: dcst1, dcst2

Model: Positive regulation of fertilization enabled by dcst1 and dcst2 Drer